L-arginine biosynthesis in Streptococcus pneumoniae (strain ATCC 700669 / Spain 23F-1)

Class: Amino-acid biosynthesis

Sub-pathway: carbamoyl phosphate from bicarbonate
Step 1 of 1: Carbamoyl phosphate synthase large chain, gene carB (SPN23F11690), UniProt B8ZJT9, EC 6.3.4.16, 6.3.5.5
  hydrogencarbonate + L-glutamine + 2 ATP + H2O = carbamoyl phosphate + L-glutamate + 2 ADP + phosphate + 2 H(+) [RHEA:18633]
  hydrogencarbonate + NH4(+) + 2 ATP = carbamoyl phosphate + 2 ADP + phosphate + 2 H(+) [RHEA:18029]
  Cofactors: Mg(2+), Mn(2+)
  Evidence for the pathway: by sequence model
